Arhgef2 (MGI:MGI:103264)
GO-CAM causal activity model. Organism: Mus musculus.

Annotated activities:
- Arhgef2 has guanyl-nucleotide exchange factor activity [direct assay: PMID 15996550]
- Arhgef2 has microtubule binding [direct assay: PMID 15996550]
- Arhgef2 acts causally upstream of or within negative regulation of podosome assembly (occurs in fibroblast) [mutant phenotype: PMID 21352810]
- Arhgef2 acts causally upstream of or within actin filament organization [physical interaction: PMID 15996550]
- Arhgef2 acts causally upstream of or within regulation of Rho protein signal transduction [direct assay: PMID 15996550]
- Arhgef2 acts causally upstream of or within cell morphogenesis [direct assay: PMID 15996550]
- Arhgef2 has protein binding; input Ppp1r9b [physical interaction: PMID 15996550]
- Arhgef2 has protein binding; input Ppp1r9a [physical interaction: PMID 15996550]
- Arhgef2 has protein binding; input Asap1; occurs in fibroblast [physical interaction: PMID 21352810]
Other statements:
- Arhgef2 (located in dendritic shaft) [direct assay: PMID 15996550]
- Arhgef2 (located in neuronal cell body) [direct assay: PMID 15996550]
- Arhgef2 (located in podosome (part of fibroblast)) [direct assay: PMID 21352810]
- Arhgef2 (located in postsynaptic density) [direct assay: PMID 17114649]